Adam11 (MGI:MGI:1098667)
GO-CAM causal activity model. Organism: Mus musculus.

Annotated activities:
- Adam11 has protein binding; input Lgi4 [physical interaction: PMID 21068328]